EC 2.1.1.68: caffeate O-methyltransferase (BRENDA) (part 1 of 3)
Reaction: S-adenosyl-L-methionine + 3,4-dihydroxy-trans-cinnamate = S-adenosyl-L-homocysteine + 3-methoxy-4-hydroxy-trans-cinnamate
Class: Transferases > Transferring one-carbon groups > Methyltransferases
Synonyms: 3,4-dihydroxybenzaldehyde-O-methyltransferase, AtCOMT1, AtOMT1, Bmr12, Bradi3g16530, brown midrib 12, caffeate 3-O-methyltransferase, caffeate methyltransferase, caffeate/5-hydroxyferulate 3/5-O-methyltransferase, caffeic acid 3-O-methyltransferase, caffeic acid O-methyl-transferase, caffeic acid O-methyltransferase, caffeic acid/5-hydroxyferulic acid 3/5-O-methyltransferase, caffeic O-methyl transferase, CCOMT, COMT, COMT1, COMT2, COMT4, COMT6, DOMT, FGCOMT1, Lp OMT1, O-methyltransferase, O-methytransferase, OMT, OMT1, OMT3, OsCOMT1, S-adenosyl-L-methionine:caffeic acid-O-methyltransferase, Sb07g003860, Van OMT-2, Van OMT-3
MetaCyc pathways: eupatolitin 3-O-glucoside biosynthesis; ferulate and sinapate biosynthesis; free phenylpropanoid acid biosynthesis; guaiacol biosynthesis; methylquercetin biosynthesis; phenylpropanoid biosynthesis; phenylpropanoids methylation (ice plant); polymethylated quercetin biosynthesis; quercetin sulfate biosynthesis; suberin monomers biosynthesis; superpathway of scopolin and esculin biosynthesis; vanillin biosynthesis I
KEGG pathways: Biosynthesis of secondary metabolites; Flavone and flavonol biosynthesis; Phenylpropanoid biosynthesis
BRENDA pathways: phenylpropanoid biosynthesis

Day, A.; Dehorter, B.; Neutelings, G.; Czeszak, X.; Chabbert, B.; Belingheri, L.; David, H. Caffeoyl-coenzyme A 3-O-methyltransferase enzyme activity, protein and transcript accumulation in flax (Linum usitatissimum) stem during development (2001), Physiol. Plant., 113, 275-284.
Organisms: Linum usitatissimum
Protein: flax, strain cv Barbara
Substrates and products: S-adenosyl-L-methionine + 3,4-dihydroxy-trans-cinnamate -> S-adenosyl-L-homocysteine + 3-methoxy-4-hydroxy-trans-cinnamate
Source tissue: stem (at different developmental stages, vegetative, flowering and seed maturation)
Names used: COMT

Parvathi, K.; Chen, F.; Guo, D.; Blount, J.W.; Dixon, R.A. Substrate preferences of O-methyltransferases in alfalfa suggest new pathways for 3-O-methylation of monolignols (2001), Plant J., 25, 193-202.
Organisms: Medicago sativa
Protein: strain cv Apollo; transgenic line with downregulated caffeate O-methyltransferase activity, cv Regen SY
Natural substrates and products: S-adenosyl-L-methionine + caffeoyl alcohol -> ? (alternative pathway to monolignols involving methylation of caffeoyl aldehyde and/or caffeoyl alcohol); S-adenosyl-L-methionine + caffeoyl aldehyde -> ? (alternative pathway to monolignols involving methylation of caffeoyl aldehyde and/or caffeoyl alcohol)
Substrates and products: S-adenosyl-L-methionine + 3,4-dihydroxy-trans-cinnamate -> S-adenosyl-L-homocysteine + 3-methoxy-4-hydroxy-trans-cinnamate; S-adenosyl-L-methionine + 5-hydroxyconiferaldehyde -> S-adenosyl-L-homocysteine + sinapaldehyde; S-adenosyl-L-methionine + 5-hydroxyconiferyl alcohol -> S-adenosyl-L-homocysteine + 5-hydroxy-3-methoxyconiferyl alcohol; S-adenosyl-L-methionine + 5-hydroxyferulic acid -> S-adenosyl-L-homocysteine + sinapic acid; S-adenosyl-L-methionine + caffeoyl alcohol -> S-adenosyl-L-homocysteine + 4-[(1E)-3-hydroxyprop-1-en-1-yl]-2-methoxyphenol; S-adenosyl-L-methionine + caffeoyl aldehyde -> S-adenosyl-L-homocysteine + coniferyl aldehyde
KM: 0.0018 mM for 5-hydroxyconiferaldehyde (recombinant enzyme); 0.0038 mM for 5-hydroxyconiferyl alcohol (recombinant enzyme); 0.0068 mM for 5-hydroxyferulic acid (recombinant enzyme); 0.0069 mM for caffeoyl aldehyde (recombinant enzyme); 0.012 mM for caffeoyl alcohol (recombinant enzyme); 0.06 mM for caffeic acid (recombinant enzyme)
Source tissue: stem (first to tenth stem internodes of non-transgenic alfalfa)
Molecular weight: 43000 Da (SDS-PAGE, recombinant enzyme)
Cloning: expression in Escherichia coli BL21
Names used: COMT

Grimmig, B.; Kneusel, R.E.; Junghanns, K.T.; Matern, U. Expression of bifunctional caffeoyl-CoA 3-O-methyltransferase in stress compensation and lignification (1999), Plant Biol., 1, 299-310.
Organisms: Petroselinum crispum
Protein: parsley
Substrates and products: S-adenosyl-L-methionine + 3,4-dihydroxy-trans-cinnamate -> S-adenosyl-L-homocysteine + 3-methoxy-4-hydroxy-trans-cinnamate; S-adenosyl-L-methionine + 5-hydroxyferulic acid -> S-adenosyl-L-homocysteine + sinapic acid
Source tissue: stem

Martz, F.; Maury, S.; Pincon, G.; Legrand, M. cDNA cloning, substrate specificity and expression study of tobacco caffeoyl-CoA 3-O-methyltransferase, a lignin biosynthetic enzyme (1998), Plant Mol. Biol., 36, 427-437.
Organisms: Nicotiana tabacum
Protein: tobacco, strain Samsun NN, three isozymes isozyme I, isozyme II and isozyme III, only isozyme I has the characteristics of caffeate O-methyltransferase
Substrates and products: S-adenosyl-L-methionine + 3,4-dihydroxy-trans-cinnamate -> S-adenosyl-L-homocysteine + 3-methoxy-4-hydroxy-trans-cinnamate; S-adenosyl-L-methionine + 5-hydroxyferulic acid -> S-adenosyl-L-homocysteine + sinapic acid
Names used: COMT

Meng, H.; Campbell, W.H. Substrate profiles and expression of caffeoyl coenzyme A and caffeic acid O-methyltransferases in secondary xylem of aspen during seasonal development (1998), Plant Mol. Biol., 38, 513-520.
Organisms: Populus tremuloides
Protein: aspen
Substrates and products: S-adenosyl-L-methionine + 3,4-dihydroxy-trans-cinnamate -> S-adenosyl-L-homocysteine + 3-methoxy-4-hydroxy-trans-cinnamate; S-adenosyl-L-methionine + 5-hydroxyferulic acid -> S-adenosyl-L-homocysteine + sinapic acid
Specific activity: 0.14 µmol/min/mg (with caffeoyl-CoA as substrate); 0.265 µmol/min/mg (with 5-hydroxyferuoyl-CoA as substrate); 0.48 µmol/min/mg (with caffeic acid as substrate); 1.077 µmol/min/mg (with 5-hydroxyferulic acid as substrate)
Source tissue: xylem (developing secondary xylem)
pH optimum: 7.5 (assay at)
Cloning: expressed in Escherichia coli

Eckardt, N.A. Probing the mysteries of lignin biosynthesis: The crystal structure of caffeic acid/5-hydroxyferulic acid 3/5-O-methyltransferase provides new insights (2002), Plant Cell, 14, 1185-1189.
Organisms: Medicago sativa
Natural substrates and products: S-adenosyl-L-methionine + 3,4-dihydroxy-trans-cinnamate -> S-adenosyl-L-homocysteine + 3-methoxy-4-hydroxy-trans-cinnamate (i.e. caffeic acid, involved in the biosynthesis of lignin)
Substrates and products: bifunctional enzyme, methylation of 3-hydroxy and 5-hydroxy positions on the aromatic ring; S-adenosyl-L-methionine + 3,4-dihydroxy-trans-cinnamate -> S-adenosyl-L-homocysteine + 3-methoxy-4-hydroxy-trans-cinnamate (product: i.e. ferulate); S-adenosyl-L-methionine + 5-hydroxyferulic acid -> S-adenosyl-L-homocysteine + sinapic acid
KM: 0.005 mM for 5-hydroxyconiferaldehyde; 0.01 mM for 5-hydroxyferulic acid; 0.043 mM for caffeic acid
Names used: COMT

Zubieta, C.; Kota, P.; Ferrer, J.L.; Dixon, R.A.; Noel, J.P. Structural basis for the modulation of lignin monomer methylation by caffeic acid/5-hydroxyferulic acid 3/5-O-methyltransferase (2002), Plant Cell, 14, 1265-1277.
Organisms: Medicago sativa
Protein: P28002
Natural substrates and products: S-adenosyl-L-methionine + 3,4-dihydroxy-trans-cinnamate -> S-adenosyl-L-homocysteine + 3-methoxy-4-hydroxy-trans-cinnamate (i.e. caffeic acid, involved in the biosynthesis of lignin)
Substrates and products: S-adenosyl-L-methionine + 3,4-dihydroxy-trans-cinnamate -> S-adenosyl-L-homocysteine + 3-methoxy-4-hydroxy-trans-cinnamate; S-adenosyl-L-methionine + 5-hydroxyconiferaldehyde -> S-adenosyl-L-homocysteine + sinapaldehyde; S-adenosyl-L-methionine + 5-hydroxyconiferyl alcohol -> S-adenosyl-L-homocysteine + 5-hydroxy-3-methoxyconiferyl alcohol; S-adenosyl-L-methionine + 5-hydroxyferulic acid -> S-adenosyl-L-homocysteine + sinapic acid; S-adenosyl-L-methionine + caffeoyl alcohol -> S-adenosyl-L-homocysteine + 4-[(1E)-3-hydroxyprop-1-en-1-yl]-2-methoxyphenol; S-adenosyl-L-methionine + caffeoyl aldehyde -> S-adenosyl-L-homocysteine + coniferyl aldehyde
KM: 0.005 mM for 5-hydroxyconiferaldehyde (wild type); 0.0075 mM for 5-hydroxyconiferyl alcohol (wild type); 0.01 mM for 5-hydroxyferulic acid (wild type); 0.01 mM for caffeoyl aldehyde (wild type); 0.013 mM for caffeoyl alcohol (wild type); 0.043 mM for caffeic acid (wild type)
Variants: A162T (same reactivity as wild type); F172Y (no reaction with caffeic acid, with other substrates same reactivity as wild type); H183K (no reaction with caffeic acid, with other substrates same reactivity as wild type); L136Y (same reactivity as wild type); M130L (no reaction with caffeic acid and 5-hydroxyferulic acid, with other substrates same reactivity as wild type); N131K (same reactivity as wild type); N324Y (no reaction with caffeic acid, with other substrates same reactivity as wild type)
Crystal structure: crystallization from polyethylene glycol solution, 2.2 A resolution, complex with S-adenosyl-L-homocysteine and ferulic acid; crystallization from polyethylene glycol solution, 2.4 A resolution, complex with S-adenosyl-L-homocysteine and 5-hydroxyconiferaldehyde
Cloning: expression in Escherichia coli BL21
Names used: COMT

Xue, Z.T.; Brodelius, P.E. Kinetin-induced caffeic acid O-methyltransferases in cell suspension cultures of Vanilla planifolia Andr. and isolation of caffeic acid O-methyltransferase cDNAs (1998), Plant Physiol. Biochem., 36, 779-788.
Organisms: Vanilla planifolia
Protein: has a low caffeic acid 4-O-methyltransferase activity, 2% of 3-O-methyltransferase activity
Natural substrates and products: S-adenosyl-L-methionine + 3,4-dihydroxy-trans-cinnamate -> S-adenosyl-L-homocysteine + 3-methoxy-4-hydroxy-trans-cinnamate (the enzyme is co-induced with other enzymes of the general phenylpropanoid pathway and is involved in the biosynthesis of lignin precursors)
Cloning: expression in Escherichia coli XL-1 Blue

Bugos, R.C.; Chiang, V.L.C.; Campbell, W.H. Characterization of bispecific caffeic acid/5-hydroxyferulic acid O-methyltransferase from aspen (1992), Phytochemistry, 31, 1495-1498.
Organisms: Populus tremuloides
Protein: aspen
Substrates and products: methylation only in meta-position; S-adenosyl-L-methionine + 3,4-dihydroxy-trans-cinnamate -> S-adenosyl-L-homocysteine + 3-methoxy-4-hydroxy-trans-cinnamate (i.e. caffeate, m-specific methylation); S-adenosyl-L-methionine + 5-hydroxyferulic acid -> S-adenosyl-L-homocysteine + sinapic acid (m-specific methylation)
Inhibitors (-): Rabbit anti-O-methyltransferase immunoglobulin G (strong)
Specific activity: 1.602 µmol/min/mg
Source tissue: xylem (developing secondary xylem)
Subunits: x * 40000, SDS-PAGE
Molecular weight: 40000 Da (x * 40000, SDS-PAGE); 60000 Da (HPLC gel filtration)
Purification: affinity chromatography on S-adenosyl-homocysteine-agarose

Ye, Z.H.; Zhong, R.; Morrison, W.H.; Himmelsbach, D.S. Caffeoyl coenzyme A O-methyltransferase and lignin biosynthesis (2001), Phytochemistry, 57, 1177-1185.
Organisms: Magnoliopsida, Nicotiana tabacum, Populus tremuloides
Natural substrates and products: S-adenosyl-L-methionine + 3,4-dihydroxy-trans-cinnamate -> S-adenosyl-L-homocysteine + 3-methoxy-4-hydroxy-trans-cinnamate (enzyme essentially controls the biosynthesis of syringyl lignin units) [Nicotiana tabacum, Populus tremuloides]; S-adenosyl-L-methionine + 3,4-dihydroxy-trans-cinnamate -> S-adenosyl-L-homocysteine + 3-methoxy-4-hydroxy-trans-cinnamate (the enzyme does not use caffeic acid as a substrate in the presence of 5-hydroxyconiferaldehyde) [Magnoliopsida]
Substrates and products: S-adenosyl-L-methionine + 5-hydroxyconiferaldehyde -> S-adenosyl-L-homocysteine + sinapaldehyde [Magnoliopsida]; S-adenosyl-L-methionine + 5-hydroxyconiferyl alcohol -> S-adenosyl-L-homocysteine + 5-hydroxy-3-methoxyconiferyl alcohol [Magnoliopsida]

Bugos, R.C.; Chiang, V.L.C.; Campbell, W.H. cDNA cloning, sequence analysis and seasonal expression of lignin-bispecific caffeic acid/5-hydroxyferulic acid O-methyltransferase of aspen (1991), Plant Mol. Biol., 17, 1203-1215.
Organisms: Populus tremuloides
Protein: aspen
Molecular weight: 39800 Da (amino acid analysis)
Cloning: cDNA clone Ptomt1 in Escherichia coli

Edwards, R.; Dixon, R.A. Purification and characterization of S-adenosyl-L-methionine: caffeic acid 3-O-methyltransferase from suspension cultures of alfalfa (Medicago sativa L.) (1991), Arch. Biochem. Biophys., 287, 372-379.
Organisms: Medicago sativa
Protein: elicitor-treated, elicitors are fungal macromolecules from the cell walls of Colletotrichum lindemuthianum, two isoforms
Substrates and products: S-adenosyl-L-methionine + 3,4-dihydroxy-hydrocinnamic acid -> S-adenosyl-L-homocysteine + 4-hydroxy-3-methoxyhydrocinnamic acid; S-adenosyl-L-methionine + 3,4-dihydroxy-trans-cinnamate -> S-adenosyl-L-homocysteine + 3-methoxy-4-hydroxy-trans-cinnamate (product: i.e. ferulate)
Activators (+): 2-mercaptoethanol (7% activity increase at 20 mM); dithiothreitol (7% activity increase at 20 mM)
Inhibitors (-): S-adenosyl-L-homocysteine (strong, product inhibition, competitive)
Ki: 0.002 mM for S-adenosyl-L-homocysteine (isozyme II); 0.004 mM for S-adenosyl-L-homocysteine (isozyme I)
KM: 0.007 mM for S-adenosyl-L-methionine (isozyme II); 0.012 mM for S-adenosyl-L-methionine (isozyme I); 0.053 mM for caffeic acid (isozyme I); 0.059 mM for caffeic acid (isozyme II)
Localisation: soluble
Subunits: monomer (1 * 41000, SDS-PAGE)
Molecular weight: 41000 Da (SDS-PAGE)
pH optimum: 7.2
pH range: 7-7.4 (37% of maximal activity at pH 7.0, 75% of maximal activity at pH 7.4)
Storage: -70°C, 2 months, stable; 4°C, 4-5 d, assay buffer, 50% activity
Names used: COMT

Vance, C.P.; Bryan, J.W. Purification and properties of caffeic acid O-methyltransferase from alfalfa root nodules (1981), Phytochemistry, 20, 41-43.
Organisms: Medicago sativa, Medicago sativa Saranac
Protein: alfalfa [Medicago sativa, Medicago sativa Saranac]
Natural substrates and products: S-adenosyl-L-methionine + 3,4-dihydroxy-trans-cinnamate -> S-adenosyl-L-homocysteine + 3-methoxy-4-hydroxy-trans-cinnamate (i.e. caffeic acid, involved in the biosynthesis of lignin) [Medicago sativa, Medicago sativa Saranac]
Substrates and products: S-adenosyl-L-methionine + 3,4-dihydroxy-trans-cinnamate -> S-adenosyl-L-homocysteine + 3-methoxy-4-hydroxy-trans-cinnamate (product: i.e. ferulate) [Medicago sativa, Medicago sativa Saranac]; S-adenosyl-L-methionine + 5-hydroxyferulic acid -> S-adenosyl-L-homocysteine + sinapic acid (at 70% the rate of caffeic acid methylation) [Medicago sativa, Medicago sativa Saranac]; S-adenosyl-L-methionine + daidzein -> ? (poor substrate) [Medicago sativa, Medicago sativa Saranac]; S-adenosyl-L-methionine + genistein -> ? (poor substrate) [Medicago sativa]; S-adenosyl-L-methionine + protocatechuic acid -> S-adenosyl-L-homocysteine + 4-hydroxy-3-methoxybenzoate (poor substrate) [Medicago sativa, Medicago sativa Saranac]; S-adenosyl-L-methionine + pyrogallol -> ? (poor substrate) [Medicago sativa]
Inhibitors (-): S-adenosyl-L-homocysteine (strong, product inhibition, competitive) [Medicago sativa]
Ki: 0.00044 mM for S-adenosyl-L-homocysteine [Medicago sativa]
KM: 0.0041 mM for S-adenosyl-L-methionine [Medicago sativa]; 0.058 mM for caffeic acid [Medicago sativa]
Specific activity: 0.017 µmol/min/mg [Medicago sativa]
Source tissue: root nodule [Medicago sativa]
Molecular weight: 103000 Da (gel filtration) [Medicago sativa]
pH optimum: 7 (around) [Medicago sativa]
pH range: 6.5-8 (more than half-maximal activity at pH 6.5 and 8.0) [Medicago sativa]
Purification: affinity chromatography [Medicago sativa]

Collendavelloo, J.; Legrand, M.; Geoffroy, P.; Barthelemy, J.; Fritig, B. Purification and properties of the three o-diphenol-O-methyltransferases of tobacco leaves (1981), Phytochemistry, 20, 611-616.
Organisms: Nicotiana tabacum
Protein: tobacco, strain Samsun NN, three isozymes isozyme I, isozyme II and isozyme III, only isozyme I has the characteristics of caffeate O-methyltransferase
Natural substrates and products: S-adenosyl-L-methionine + 3,4-dihydroxy-trans-cinnamate -> S-adenosyl-L-homocysteine + 3-methoxy-4-hydroxy-trans-cinnamate (i.e. caffeic acid, involved in the biosynthesis of lignin)
Substrates and products: p- and m-methylation of protocatechuic aldehyde and acid, as well as esculetin; S-adenosyl-L-methionine + 3,4-dihydroxy-hydrocinnamic acid -> S-adenosyl-L-homocysteine + 4-hydroxy-3-methoxyhydrocinnamic acid; S-adenosyl-L-methionine + 3,4-dihydroxy-trans-cinnamate -> S-adenosyl-L-homocysteine + 3-methoxy-4-hydroxy-trans-cinnamate (i.e. caffeate, m-specific methylation); S-adenosyl-L-methionine + 3-(3,4-dihydroxyphenyl)propanoic acid -> S-adenosyl-L-homocysteine + 3-(4-hydroxy-3-methoxyphenyl)propanoic acid; S-adenosyl-L-methionine + 5-hydroxyferulic acid -> S-adenosyl-L-homocysteine + sinapic acid (best substrate); S-adenosyl-L-methionine + 5-hydroxyferulic acid -> S-adenosyl-L-homocysteine + sinapic acid (m-specific methylation); S-adenosyl-L-methionine + catechol -> S-adenosyl-L-homocysteine + 2-methoxyphenol (isozyme II and III, no substrate for isozyme I); S-adenosyl-L-methionine + chlorogenic acid -> ?; S-adenosyl-L-methionine + esculetin -> ?; S-adenosyl-L-methionine + homocatechol -> S-adenosyl-L-homocysteine + 2-methoxy-4-methylphenol; S-adenosyl-L-methionine + protocatechuic acid -> S-adenosyl-L-homocysteine + 4-hydroxy-3-methoxybenzoate; S-adenosyl-L-methionine + protocatechuic aldehyde -> S-adenosyl-L-homocysteine + 4-hydroxy-3-methoxybenzaldehyde
Metals and ions: no Mg2+ requirement
KM: 0.0045 mM for S-adenosyl-L-methionine; 0.03 mM for esculetin (isozyme I, m- and p-methylation); 0.04 mM for homocatechol (isozyme I); 0.065 mM for 5-hydroxyferulic acid; 0.1 mM for caffeic acid (isozyme I); 0.23 mM for Hydrocaffeic acid (isozyme I); 0.7 mM for Protocatechuic aldehyde (isozyme I, m- and p-methylation); 2 mM for catechol (isozyme I); 2.5 mM for chlorogenic acid (isozyme I); 2.5 mM for protocatechuic acid (isozyme I, m- and p-methylation)
Source tissue: leaf (highly infected by tobacco mosaic virus)
Molecular weight: 93000 Da (isozyme I, gel filtration)
Thermal stability: 45 °C (isozyme I inactivates after 5 min, isozyme II loses 70% of activity after 2 h, isozyme III has 50% activation after 2 h)
Stability: 2-mercaptoethanol stabilizes; freezing causes complete inactivation; gel filtration leads to severe loss of activity
Storage: 0°C, 65%-85% of initial activity retained after 5 months in the presence of 2-mercaptoethanol
Purification: three caffeic acid methylating activities: isozymes I, II, III, with an enzyme density of 1.277 kg/l, determined by isopycnic equilibrium centrifugation

Sugano, N.; Ogawa, Y. Effect of 2,4-dichlorophenoxyacetic acid on the activity of O-methyltransferase in carrot cell culture (1981), Phytochemistry, 20, 617-619.
Organisms: Daucus carota
Source tissue: cell suspension culture

Poulton, J.E.; Hahlbrock, K.; Grisebach, H. Enzymic synthesis of lignin precursors. Purification of properties of the S-adenosyl-l-methionine: caffeic acid 3-O-methyltransferase from soybean cell suspension cultures (1976), Arch. Biochem. Biophys., 176, 449-456.
Organisms: Glycine max
Protein: var. Mandarin, soybean
Reaction and mechanism: S-adenosyl-L-methionine + 3,4-dihydroxy-trans-cinnamate = S-adenosyl-L-homocysteine + 3-methoxy-4-hydroxy-trans-cinnamate (mechanism)
Substrates and products: methylation only in meta-position; S-adenosyl-L-methionine + 3,4,5-trihydroxycinnamic acid -> S-adenosyl-L-homocysteine + 4,5-dihydroxy-3-methoxycinnamic acid; S-adenosyl-L-methionine + 3,4-dihydroxy-trans-cinnamate -> S-adenosyl-L-homocysteine + 3-methoxy-4-hydroxy-trans-cinnamate (product: i.e. ferulate); S-adenosyl-L-methionine + 5-hydroxyferulic acid -> S-adenosyl-L-homocysteine + sinapic acid; S-adenosyl-L-methionine + catechol -> S-adenosyl-L-homocysteine + 2-methoxyphenol (poor substrate); S-adenosyl-L-methionine + protocatechuic acid -> S-adenosyl-L-homocysteine + 4-hydroxy-3-methoxybenzoate (poor substrate); S-adenosyl-L-methionine + protocatechuic aldehyde -> S-adenosyl-L-homocysteine + 4-hydroxy-3-methoxybenzaldehyde
Inhibitors (-): luteolin; no inhibition by EDTA; quercetin; S-adenosyl-L-homocysteine (strong, product inhibition, competitive)
Ki: 0.0069 mM for S-adenosyl-L-homocysteine
KM: 0.015 mM for S-adenosyl-L-methionine; 0.05 mM for Protocatechuic aldehyde; 0.055 mM for 5-hydroxyferulic acid; 0.1 mM for 3,4,5-trihydroxycinnamic acid; 0.133 mM for caffeic acid
Specific activity: 0.00546 µmol/min/mg
Source tissue: cell suspension culture
pH optimum: 6.5-7 (methylation of caffeic and 5-hydroxyferulic acid)
pH range: 5-8.5 (more than half-maximal activity at pH 5.0 and 8.5)
Storage: 4°C, 0.02% NaN3, at least 2 months

Poulton, J.E.; Butt, V.S. Purification and properties of S-adenosyl-L-methionine: caffeic acid O-methyltransferase from leaves of spinach beet (Beta vulgaris L) (1975), Biochim. Biophys. Acta, 403, 301-314.
Organisms: Beta vulgaris, Phaseolus vulgaris, Pisum sativum, Spinacia oleracea
Protein: ssp. vulgaris, spinach beet [Beta vulgaris]; french bean [Phaseolus vulgaris]; pea [Pisum sativum]; spinach [Spinacia oleracea]
Natural substrates and products: S-adenosyl-L-methionine + 3,4-dihydroxy-trans-cinnamate -> S-adenosyl-L-homocysteine + 3-methoxy-4-hydroxy-trans-cinnamate (i.e. caffeic acid, involved in the biosynthesis of lignin and of some flavonoids in plants) [Phaseolus vulgaris, Beta vulgaris, Spinacia oleracea, Pisum sativum]
Substrates and products: S-adenosyl-L-methionine + 3,4-dihydroxy-trans-cinnamate -> S-adenosyl-L-homocysteine + 3-methoxy-4-hydroxy-trans-cinnamate [Phaseolus vulgaris, Spinacia oleracea, Pisum sativum]; S-adenosyl-L-methionine + 3,4-dihydroxy-trans-cinnamate -> S-adenosyl-L-homocysteine + 3-methoxy-4-hydroxy-trans-cinnamate (product: i.e. ferulate) [Beta vulgaris]; S-adenosyl-L-methionine + catechol -> S-adenosyl-L-homocysteine + 2-methoxyphenol [Beta vulgaris]; S-adenosyl-L-methionine + protocatechuic acid -> S-adenosyl-L-homocysteine + 4-hydroxy-3-methoxybenzoate [Beta vulgaris]; S-adenosyl-L-methionine + protocatechuic aldehyde -> S-adenosyl-L-homocysteine + 4-hydroxy-3-methoxybenzaldehyde [Beta vulgaris]
Metals and ions: no Mg2+ requirement [Beta vulgaris]
Inhibitors (-): 2-Methoxyethanol [Beta vulgaris]; ammonium sulfate [Beta vulgaris]; ethanol [Beta vulgaris]; Mg2+ (above 4 mM) [Beta vulgaris]; S-adenosyl-L-homocysteine (strong, product inhibition, competitive) [Beta vulgaris]
Ki: 0.004 mM for S-adenosyl-L-homocysteine [Beta vulgaris]
KM: 0.013 mM for S-adenosyl-L-methionine [Beta vulgaris]; 0.068 mM for caffeic acid [Beta vulgaris]
Specific activity: 0.0027 µmol/min/mg [Beta vulgaris]
Source tissue: leaf [Beta vulgaris, Spinacia oleracea]
pH optimum: 6.5 (around) [Beta vulgaris]
pH range: 5.4-7.6 (about half-maximal activity at pH 5.4 and 7.6) [Beta vulgaris]
Temperature optimum: 30 °C (assay at) [Beta vulgaris]
Stability: 2-mercaptoethanol or dithiothreitol or GSH reduces storage stability [Beta vulgaris]
Storage: -20°C, at least a month in absence of thiol compounds [Beta vulgaris]

Shimada, M.; Kuroda, H.; Higuchi, T. Evidence for the formation of methoxyl groups of ferulic acid and sinapic acids in Bambusa by the same O-methyltransferase (1973), Phytochemistry, 12, 2873-2875.
Organisms: Bambusa sp.
Protein: bamboo
Substrates and products: S-adenosyl-L-methionine + 3,4-dihydroxy-trans-cinnamate -> S-adenosyl-L-homocysteine + 3-methoxy-4-hydroxy-trans-cinnamate (product: i.e. ferulate); S-adenosyl-L-methionine + 5-hydroxyferulic acid -> S-adenosyl-L-homocysteine + sinapic acid
Inhibitors (-): 5-hydroxyferulic acid (competitive)
KM: 0.01 mM for 5-hydroxyferulic acid; 0.05 mM for caffeic acid
Source tissue: shoot

Ruelland, E.; Campalans, A.; Selman-Housein, G.; Puigdomenech, P.; Rigau, J. Cellular and subcellular localization of the lignin biosynthetic enzymes caffeic acid-O-methyltransferase, cinnamyl alcohol dehydrogenase and cinnamoyl-coenzyme A reductase in two monocots, sugarcane and maize (2003), Physiol. Plant., 117, 93-99.
Organisms: Saccharum officinarum, Zea mays
Natural substrates and products: enzyme is involved in biosynthesis of lignin [Zea mays, Saccharum officinarum]
Localisation: cytosol [Zea mays, Saccharum officinarum]
Source tissue: mesocotyl [Zea mays]; no activity in endodermis [Zea mays, Saccharum officinarum]; root (mainly found in xylem) [Zea mays, Saccharum officinarum]; stem [Saccharum officinarum]; xylem (mainly found in) [Zea mays, Saccharum officinarum]
Cloning: expression in Escherichia coli [Zea mays, Saccharum officinarum]
Names used: caffeic O-methyl transferase [Zea mays, Saccharum officinarum]; COMT [Zea mays, Saccharum officinarum]

Chen, L.; Auh, C.K.; Dowling, P.; Bell, J.; Lehmann, D.; Wang, Z.Y. Transgenic down-regulation of caffeic acid O-methyltransferase (COMT) led to improved digestibility in tall fescue (Festuca arundinacea) (2004), Funct. Plant Biol., 31, 235-245.
Organisms: Lolium arundinaceum
Natural substrates and products: S-adenosyl-L-methionine + 3,4,5-trihydroxycinnamic acid -> S-adenosyl-L-homocysteine + 4,5-dihydroxy-3-methoxycinnamic acid (key lignin biosynthetic enzyme. Down-regulated transgenic plants show substantially reduced levels of transcripts, significantly reduced enzymatic activities, significantly decreased lignin content, apparently altered lignin composition and significantly increased digestibility)
Substrates and products: S-adenosyl-L-methionine + 3,4,5-trihydroxycinnamic acid -> S-adenosyl-L-homocysteine + 4,5-dihydroxy-3-methoxycinnamic acid; S-adenosyl-L-methionine + 5-hydroxyconiferaldehyde -> S-adenosyl-L-homocysteine + 5-methoxyconiferaldehyde; S-adenosyl-L-methionine + 5-hydroxyconiferyl alcohol -> S-adenosyl-L-homocysteine + ?; S-adenosyl-L-methionine + 5-hydroxyferulic acid -> S-adenosyl-L-homocysteine + sinapic acid; S-adenosyl-L-methionine + caffeic acid <=> S-adenosyl-L-homocysteine + ferulic acid; S-adenosyl-L-methionine + caffeoyl alcohol -> S-adenosyl-L-homocysteine + coniferyl alcohol; S-adenosyl-L-methionine + caffeoyl aldehyde -> S-adenosyl-L-homocysteine + ferulic aldehyde
KM: 0.0109 mM for 5-hydroxyferulic acid (pH 7.5, 30°C); 0.0148 mM for caffeoyl aldehyde (pH 7.5, 30°C); 0.0185 mM for 5-hydroxyconiferaldehyde (pH 7.5, 30°C); 0.027 mM for caffeoyl alcohol (pH 7.5, 30°C); 0.0497 mM for caffeic acid (pH 7.5, 30°C); 0.068 mM for 5-hydroxyconiferyl alcohol (pH 7.5, 30°C)
Cloning: expression in Escherichia coli. Transgenic Festuca arundinacea plants carrying either sense or antisense COMT gene constructs are obtained by microprojectile bombardment of single-genotype-derived embryogenic suspension cells. Two co-suppressed transgenic lines are down-regulated in their lignin biosynthesis. These down-regulated transgenic plants show substantially reduced levels of transcripts, significantly reduced enzymatic activities, significantly decreased lignin content, apparently altered lignin composition and significantly increased digestibility
Names used: COMT

Kota, P.; Guo, D.; Zubieta, C.; Noel, J.; Dixon, R.A. O-Methylation of benzaldehyde derivatives by "lignin specific" caffeic acid 3-O-methyltransferase (2004), Phytochemistry, 65, 837-846.
Organisms: Medicago sativa
Substrates and products: no activity with 3-hydroxybenzaldehyde, 4-hydroxybenzaldehyde, vanillin and syringaldehyde; S-adenosyl-L-methionine + 3,4-dihydroxy-5-methoxy-benzaldehyde -> S-adenosyl-L-homocysteine + 4-hydroxy-3,5-dimethoxybenzaldehyde; S-adenosyl-L-methionine + 5-hydroxyconiferaldehyde -> S-adenosyl-L-homocysteine + 5-methoxyconiferaldehyde; S-adenosyl-L-methionine + caffeic acid -> S-adenosyl-L-homocysteine + 4-hydroxy-3-methoxy-trans-cinnamic acid; S-adenosyl-L-methionine + protocatechuic acid -> S-adenosyl-L-homocysteine + 4-hydroxy-3-methoxybenzoic acid; S-adenosyl-L-methionine + protocatechuic aldehyde -> S-adenosyl-L-homocysteine + 4-hydroxy-3-methoxybenzaldehyde
KM: 0.001 mM for 5-hydroxyconiferaldehyde (mutant enzyme N131E); 0.005 mM for Protocatechuic aldehyde (wild-type enzyme); 0.005 mM for 5-hydroxyconiferaldehyde (wild-type enzyme); 0.005 mM for 3,4-dihydroxy-5-methoxy-benzaldehyde (mutant enzyme N324Y); 0.006 mM for Protocatechuic aldehyde (mutant enzyme N324H/M130L); 0.006 mM for Protocatechuic aldehyde (mutant enzyme N324Y); 0.008 mM for 5-hydroxyconiferaldehyde (mutant enzyme H183K); 0.009 mM for caffeic acid (mutant enzyme N131K); 0.01 mM for Protocatechuic aldehyde (mutant enzyme A162T); 0.01 mM for 5-hydroxyconiferaldehyde (mutant enzyme F172Y); 0.01 mM for caffeic acid (mutant enzyme L136Y); 0.01 mM for Protocatechuic aldehyde (mutant enzyme N131L); 0.011 mM for 5-hydroxyconiferaldehyde (mutant enzyme A162T); 0.012 mM for caffeic acid (mutant enzyme A162T); 0.012 mM for 3,4-dihydroxy-5-methoxy-benzaldehyde (mutant enzyme M130L); 0.012 mM for 5-hydroxyconiferaldehyde (mutant enzyme N131K); 0.013 mM for 5-hydroxyconiferaldehyde (mutant enzyme L136Y); 0.013 mM for 5-hydroxyconiferaldehyde (mutant enzyme N131L); 0.013 mM for 3,4-dihydroxy-5-methoxy-benzaldehyde (mutant enzyme N131L); 0.015 mM for Protocatechuic aldehyde (mutant enzyme L136Y); 0.016 mM for 3,4-dihydroxy-5-methoxy-benzaldehyde (wild-type enzyme); 0.017 mM for 5-hydroxyconiferaldehyde (mutant enzyme N324Y); 0.019 mM for Protocatechuic aldehyde (mutant enzyme M130L); 0.027 mM for 3,4-dihydroxy-5-methoxy-benzaldehyde (mutant enzyme F172Y); 0.028 mM for 5-hydroxyconiferaldehyde (mutant enzyme M130L); 0.031 mM for 3,4-dihydroxy-5-methoxy-benzaldehyde (mutant enzyme L136Y); 0.032 mM for caffeic acid (mutant enzyme N324H/M130L); 0.039 mM for 3,4-dihydroxy-5-methoxy-benzaldehyde (mutant enzyme A162T); 0.041 mM for 5-hydroxyconiferaldehyde (mutant enzyme N324H/M130L); 0.043 mM for caffeic acid (wild-type enzyme); 0.052 mM for protocatechuic acid (mutant enzyme L136Y); 0.055 mM for Protocatechuic aldehyde (mutant enzyme N131K); 0.057 mM for 3,4-dihydroxy-5-methoxy-benzaldehyde (mutant enzyme N131K); 0.087 mM for 3,4-dihydroxy-5-methoxy-benzaldehyde (mutant enzyme N324H/M130L); 0.12 mM for 5-hydroxyconiferaldehyde (mutant enzyme N131D); 0.121 mM for caffeic acid (mutant enzyme N131D); 0.133 mM for caffeic acid (mutant enzyme N324Y); 0.14 mM for caffeic acid (mutant enzyme H183K); 0.153 mM for Protocatechuic aldehyde (mutant enzyme F172Y); 0.214 mM for caffeic acid (mutant enzyme N131E); 0.335 mM for caffeic acid (mutant enzyme N131L); 0.352 mM for protocatechuic acid (mutant enzyme N131K); 0.357 mM for protocatechuic acid (mutant enzyme N324H/M130L); 0.515 mM for protocatechuic acid (wild-type enzyme)
Variants: A162T (2fold increase in ratio of Vmax to Km-value for caffeic acid compared to wild-type value, 2.9fold decrease in ratio of Vmax to Km-value for 5-hydroxy coniferaldehyde compared to wild-type enzyme, 1.8fold decrease in ratio of Vmax to Km-value for protocatechuic aldehyde compared to wild-type enzyme, 2.8fold decrease in ratio of Vmax to Km-value for 3,4-dihydroxy-5-methoxybenzaldehyde compared to wild-type enzyme, no activity against protocatechuic acid); F172Y (3fold decrease in ratio of Vmax to Km-value for 5-hydroxy coniferaldehyde compared to wild-type enzyme, 34fold decrease in ratio of Vmax to Km-value for protocatechuic aldehyde compared to wild-type enzyme, 2.3fold decrease in ratio of Vmax to Km-value for 3,4-dihydroxy-5-methoxybenzaldehyde compared to wild-type enzyme, no activity with caffeic acid and protocatechuic acid); H183K (19fold decrease in ratio of Vmax to Km-value for caffeic acid compared to wild-type value, 1.8fold decrease in ratio of Vmax to Km-value for 5-hydroxy coniferaldehyde compared to wild-type enzyme, no activity with protocatechuic aldehyde, 3,4-dihydroxy-5-methoxybenzaldehyde and protocatechuic acid); L136Y (1.5 fold increase in ratio of Vmax to Km-value for caffeic acid compared to wild-type value, 4.8fold decrease in ratio of Vmax to Km-value for 5-hydroxy coniferaldehyde compared to wild-type enzyme, 1.7fold decrease in ratio of Vmax to Km-value for protocatechuic aldehyde compared to wild-type enzyme, 3.9fold decrease in ratio of Vmax to Km-value for 3,4-dihydroxy-5-methoxybenzaldehyde compared to wild-type enzyme, 176fold decrease in ratio of Vmax to Km-value for protocatechuic acid compared to wild-type enzyme); M130L (3.1fold decrease in ratio of Vmax to Km-value for 5-hydroxy coniferaldehyde compared to wild-type enzyme, 51fold decrease in ratio of Vmax to Km-value for protocatechuic aldehyde compared to wild-type enzyme, 5.8fold decrease in ratio of Vmax to Km-value for 3,4-dihydroxy-5-methoxybenzaldehyde compared to wild-type enzyme,no activity with caffeic acid and protocatechuic acid); N131D (9.5fold decrease in ratio of Vmax to Km-value for caffeic acid compared to wild-type value, 2.4fold decrease in ratio of Vmax to Km-value for 5-hydroxy coniferaldehyde compared to wild-type enzyme, no activity with protocatechuic aldehyde, 3,4-dihydroxy-5-methoxybenzaldehyde and protocatechuic acid); N131E (475fold decrease in ratio of Vmax to Km-value for caffeic acid compared to wild-type value, 1.7fold increase in ratio of Vmax to Km-value for 5-hydroxy coniferaldehyde compared to wild-type enzyme, no activity with protocatechuic aldehyde, 3,4-dihydroxy-5-methoxybenzaldehyde and protocatechuic acid); N131K (3.2 fold increase in ratio of Vmax to Km-value for caffeic acid compared to wild-type value, 2.9fold decrease in ratio of Vmax to Km-value for 5-hydroxy coniferaldehyde compared to wild-type enzyme, 1.7fold decrease in ratio of Vmax to Km-value for protocatechuic aldehyde compared to wild-type enzyme, 2.8fold decrease in ratio of Vmax to Km-value for 3,4-dihydroxy-5-methoxybenzaldehyde compared to wild-type enzyme, 3.3fold decrease in ratio of Vmax to Km-value for protocatechuic acid compared to wild-type enzyme); N131L (23.8fold decrease in ratio of Vmax to Km-value for caffeic acid compared to wild-type value, 2.5fold decrease in ratio of Vmax to Km-value for 5-hydroxy coniferaldehyde compared to wild-type enzyme, 5.7fold decrease in ratio of Vmax to Km-value for protocatechuic aldehyde compared to wild-type enzyme, 1.5fold decrease in ratio of Vmax to Km-value for 3,4-dihydroxy-5-methoxybenzaldehyde compared to wild-type enzyme, no activity with protocatechuic acid); N324H/M130L (2.4fold decrease in ratio of Vmax to Km-value for caffeic acid compared to wild-type value, 4.2fold decrease in ratio of Vmax to Km-value for 5-hydroxy coniferaldehyde compared to wild-type enzyme, 2.8fold decrease in ratio of Vmax to Km-value for protocatechuic aldehyde compared to wild-type enzyme, 3.1fold decrease in ratio of Vmax to Km-value for 3,4-dihydroxy-5-methoxybenzaldehyde compared to wild-type enzyme, 6.7fold decrease in ratio of Vmax to Km-value for protocatechuic acid compared to wild-type enzyme)
Variants: N324Y (31.7fold decrease in ratio of Vmax to Km-value for caffeic acid compared to wild-type value, 2.4fold decrease in ratio of Vmax to Km-value for 5-hydroxy coniferaldehyde compared to wild-type enzyme, 10.2fold decrease in ratio of Vmax to Km-value for protocatechuic aldehyde compared to wild-type enzyme, 1.7fold decrease in ratio of Vmax to Km-value for 3,4-dihydroxy-5-methoxybenzaldehyde compared to wild-type enzyme, no activity with protocatechuic acid)
Cloning: expression in Escherichia coli
Application: synthesis (engineered COMT enzymes can be useful for metabolic engineering of both lignin and benzaldehyde-derived flavors and fragances)
Names used: caffeic acid/5-hydroxyferulic acid 3/5-O-methyltransferase; COMT